Regulon: PurR regulon
Species: Mannheimia succiniciproducens MBEL55E
Database: RegPrecise 3
Biological process: Purine metabolism
Effector: Hypoxanthine; Guanine
Regulator family: LacI
Regulator locus tag: MS1063
Regulog: PurR - Pasteurellales
Regulator type: Transcription factor
Regulation mode: repressor
Size: 15 genes in 10 operons
Method: comparative genomics reconstruction; positions are relative to the first gene's start codon

Regulated operons:
Operon xanP
  Site: ACGCAAACGTTTGCTT at -67 (score 6.3)
  xanP (MS0575): Xanthine permease
Operon purC
  Site: ATGCAAACGTTTGCAT at -70 (score 5.7)
  purC (MS1481): Phosphoribosylaminoimidazole-succinocarboxamide synthase (EC 6.3.2.6)
Operon rpiA-serA
  Site: ACGCAAACGTTTACGT at -150 (score 6)
  rpiA (MS1744): Ribose 5-phosphate isomerase A (EC 5.3.1.6)
  serA (MS1743): D-3-phosphoglycerate dehydrogenase (EC 1.1.1.95)
Operon folD-folD
  Site: TAGCAAACGTTTACGG at -40 (score 5.2)
  folD (MS1852): Methylenetetrahydrofolate dehydrogenase (NADP+) (EC 1.5.1.5) / Methenyltetrahydrofolate cyclohydrolase (EC 3.5.4.9)
  folD (MS1851): Methylenetetrahydrofolate dehydrogenase (NADP+) (EC 1.5.1.5) / Methenyltetrahydrofolate cyclohydrolase (EC 3.5.4.9)
Operon yjcD
  Site: TGGCAATCGTTTACTA at -68 (score 4.7)
  yjcD (MS0802): Prediceted xanthine/uracil permease
Operon purL
  Site: AAGCAAACGTTTTCGT at -77 (score 6)
  purL (MS1806): Phosphoribosylformylglycinamidine synthase, synthetase subunit (EC 6.3.5.3) / Phosphoribosylformylglycinamidine synthase, glutamine amidotransferase subunit (EC 6.3.5.3)
Operon purM-purN
  Site: TCGCAAACGATTACGT at -74 (score 5.6)
  purM (MS0626): Phosphoribosylformylglycinamidine cyclo-ligase (EC 6.3.3.1)
  purN (MS0627): Phosphoribosylglycinamide formyltransferase (EC 2.1.2.2)
Operon purE-purK
  Site: TCGCAAACGTTTGCCT at -84 (score 6)
  purE (MS1033): Phosphoribosylaminoimidazole carboxylase catalytic subunit (EC 4.1.1.21)
  purK (MS1032): Phosphoribosylaminoimidazole carboxylase ATPase subunit (EC 4.1.1.21)
Operon purH
  Site: GCGCAAACGTTTGCGT at -64 (score 6)
  purH (MS1297): IMP cyclohydrolase (EC 3.5.4.10) / Phosphoribosylaminoimidazolecarboxamide formyltransferase (EC 2.1.2.3)
Operon cvpA-purF
  Site: ACGCAAACGTTTTCTT at -86 (score 6.1)
  cvpA (MS1002): Colicin V production protein
  purF (MS1003): Amidophosphoribosyltransferase (EC 2.4.2.14)
